Integrin-mediated cell adhesion
Organism: Gallus gallus. WikiPathways WP832.
This pathway was inferred from Homo sapiens pathway WP185(r21067)] with a 73% conversion rate.
Classified as: integrin mediated signaling pathway

Integrins are receptors that mediate attachment between a cell and the tissues surrounding it, which may be other cells or the extracellular matrix (ECM). They also play a role in cell signaling and thereby define cellular shape, mobility, and regulate the cell cycle.

Source: Wikipedia

How the pathway is wired:
- SORBS1 -- VCL
- ZYX -- VASP
- TNS1 -- VCL
- ITGB -- ACTN
- ITGB -- TLN1
- ITGB -- (CAV2, CAV3, CAV1)
- ITGB -- SHC1
- TLN1 -- PTK2
- TLN1 -- CAPNS1 (CAPNS2)
- PTK2 leads to BCAR1
- PTK2 leads to PIK3R2
- BCAR1 leads to CRK
- CRK leads to RAPGEF1
- RAPGEF1 leads to (RAP1A, RAP1B)
- (RAP1A, RAP1B) leads to MAPK10
- MAPK10 leads to cell maintenance (dashed line)
- CDC42 leads to PAK
- PAK leads to MAPK10
- PAK -- ARHGEF7
- PXN leads to BCAR1
- PXN leads to GIT2
- PXN -- PTK2
- GIT2 leads to ARHGEF7
- RAC2 leads to PAK
- RAC2 leads to cell motility (dashed line)
- PDPK1 leads to (AKT3, AKT2 (LOC101750560), AKT1)
- (AKT3, AKT2 (LOC101750560), AKT1) leads to cell maintenance (dashed line)
- CAPN leads to SRC
- SRC leads to PTK2
- PTK2 leads to MEK
- MEK leads to ERK
- ERK leads to MYLK2
- ERK leads to cell proliferation (dashed line)
- MYLK2 leads to MYO
- MYO -- F-actin
- (PIK3R2, p110) leads to signaling system; Phosphatidylinositiol
- (PIK3R2, p110) leads to (AKT3, AKT2 (LOC101750560), AKT1)
- RHO (OPN1MSW) leads to PI5K
- RHO (OPN1MSW) leads to (ROCK1, ROCK2)
- PI5K leads to signaling system; Phosphatidylinositiol
- (ROCK1, ROCK2) leads to MYO-P
- MYO-P leads to MYO
- GRB2 leads to SOS1
- SOS1 leads to HRAS
- HRAS leads to RAF
- RAF leads to MEK

Also drawn, without a connecting line: DOCK1; SRC; CSK; RAC1; ILK; RAC3; SHC3; FYN; RAF1; MAP2K1; MAPK1 (MAPK3); BRAF; MAP2K2; MAPK4; ARAF; RCJMB04_8f10 (MAP2K3); RCJMB04_5i17 (MAPK4); RCJMB04_36h7 (MAP2K5); MAPK7; MAP2K6; MAPK12; ITGA1; ITGA7; ITGAE; ITGB1; ITGB7; SEPP1 (SELENOP1); PAK1; CAPN1 (CAPN11); CAPN7; ITGA2; ITGA8; ITGAD; ITGB2; ITGB8; PAK2; CAPN2; CAPN9; ITGA3; ITGA9; ITGAL; ITGB3; PAK3; CAPN3; CAPN10; ITGA4; ITGA10; ITGAM; ITGB4; PAK4; CAPN5; CAPN11; ITGA5; ITGA11; ITGAV; ITGB5; PAK6; CAPN6; ITGA6; ITGA2B; ITGAX; ITGB6

Members (89): ITGA4, CAPN9, ILK, PTK2, ITGB3, SOS1, ZYX, RAP1A, CRK, ITGA7, CAPN5, ITGAD, SELENOP1, ROCK1, ITGAV, ITGA3, VCL, RAPGEF1, ITGA2B, CAPN6, RAC2, PXN, PAK6, MAP2K1, BCAR1, ITGB4, ITGB8, PDPK1, CAPN3, SRC, DOCK1, VAV3, BRAF, CAV2, CAPN11, CAPN10, ITGA1, FYN, MAPK10, CSK, CAV3, OPN1MSW, HRAS, CAV1, ITGB6, MAPK4, SHC1, ITGB1, CAPN2, AKT3, MAP2K2, PIK3R2, ITGA9, TNS1, CAPN7, ITGA5, RAF1, VAV2, CDC42, MAP2K5, CAPNS2, ITGB2, PAK2, MAP2K3, MAPK3, SORBS1, RAP1B, MAP2K6, PAK3, ITGA2, LOC101750560, RAC1, ROCK2, GIT2, VASP, ITGA6, PAK1, AKT1, GRB2, ITGB5, ITGA8, ITGA11, ARHGEF7, MYLK2, PAK4, MAPK12, RAC3, TLN1, SHC3

Diagram labels: C3G; p130 Cas; ITGA; ECM; F-actin; PI3K; Integrin alpha; Integrin beta; CAPN; PAK
Notes on components:
- CAPN9: CAPN9; calpain 9 (nCL-4) [EC:3.4.22.17
- ILK: ILK; integrin-linked kinase [EC:2.7.1.-]
- PTK2: PTK2; PTK2 protein tyrosine kinase 2 [EC:2.7.1.112
- SOS1: SOS1; son of sevenless homolog 1 (Drosophila)
- RAP1A: RAP1A; RAP1A member of RAS oncogene family
- CRK: CRK; v-crk sarcoma virus CT10 oncogene homolog (avian
- CAPN5: CAPN5; calpain
- SEPP1 (SELENOP1): SEPP1; selenoprotein P plasma
- ROCK1: ROCK1; Rho-associated coiled-coil containing protein kinase
- VCL: VCL; vinculin
- RAPGEF1: GRF2; guanine nucleotide-releasing factor 2 (specific for crk proto-oncogene
- CAPN6: CAPN6; calpain 6 [EC:3.4.22.17]
- RAC2: RAC2; ras-related C3 botulinum toxin substrate 2 (rho family small GTP binding protein Rac2)
- PXN: PXN; paxillin
- PAK6: PAK6; p21(CDKN1A)-activated kinase
- MAP2K1: MAP2K1; mitogen-activated protein kinase kinase 1 [EC:2.7.1.-]
- BCAR1: BCAR1; breast cancer anti-estrogen resistance 1
- PDPK1: PDPK1; 3-phosphoinositide dependent protein kinase-1 [EC:2.7.1.37]
- CAPN3: CAPN3; calpain 3 (p94) [EC:3.4.22.17]
- SRC: SRC; v-src sarcoma (Schmidt-Ruppin A-2) viral oncogene homolog (avian) [EC:2.7.1.112]
- DOCK1: DOCK1; dedicator of cyto-kinesis
- VAV3: VAV3; vav 3 oncogene
- BRAF: BRAF; v-raf murine sarcoma viral oncogene homolog B1 [EC:2.7.1.-]
- CAV2: CAV2; caveolin 2
- ARAF: ARAF1; v-raf murine sarcoma 3611 viral oncogene homolog 1 [EC:2.7.1.-]
- CAPN11: CAPN11; calpain 11 [EC:3.4.22.17]
- CAPN10: CAPN10; calpain 10 [EC:3.4.22.17
- FYN: FYN; FYN oncogene related to SRC FGR YES [EC:2.7.1.112]
- CSK: CSK; c-src tyrosine kinase [EC:2.7.1.112]
- CAV3: CAV3; caveolin 3
- RHO (OPN1MSW): RHO; rhodopsin (opsin 2 rod pigment) (retinitis pigmentosa 4 autosomal dominant)
- MAPK7: MAPK7; mitogen-activated protein kinase 7 [EC:2.7.1.-
- CAV1: CAV1; caveolin 1 caveolae protein 22kD
- RCJMB04_5i17 (MAPK4): MAPK6; mitogen-activated protein kinase 6 [EC:2.7.1.-]
- SHC1: SHC1; SHC (Src homology 2 domain containing) transforming protein 1
- CAPN2: CAPN2; calpain 2 (m/II) large subunit [EC:3.4.22.17]
- AKT3: AKT3; v-akt murine thymoma viral oncogene homolog 3 (protein kinase B gamma) [EC:2.7.1.-]
- MAP2K2: MAP2K2; mitogen-activated protein kinase kinase 2 [EC:2.7.1.-]
- PIK3R2: PIK3R2; phosphoinositide-3-kinase regulatory subunit polypeptide 2 (p85 beta)
- CAPN7: CAPN7; calpain 7 [EC:3.4.22.17
- RAF1: RAF1; v-raf-1 murine leukemia viral oncogene homolog 1 [EC:2.7.1.-]
- VAV2: VAV2; vav 2 oncogene
- CDC42: CDC42; cell division cycle 42 (GTP binding protein 25kD)
- RCJMB04_36h7 (MAP2K5): MAP2K5; mitogen-activated protein kinase kinase 5 [EC:2.7.1.-]
- CAPNS1 (CAPNS2): CAPNS1; calpain small subunit 1 [EC:3.4.22.17]
- PAK2: PAK2; p21 (CDKN1A)-activated kinase 2 [EC:2.7.1.-]
- RCJMB04_8f10 (MAP2K3): MAP2K3; mitogen-activated protein kinase kinase 3 [EC:2.7.1.-]
- MAPK1 (MAPK3): MAPK1; mitogen-activated protein kinase 1 [EC:2.7.1.-]
- SORBS1: SH3D5; SH3-domain protein 5 (ponsin
- RAP1B: RAP1B; RAP1B member of RAS oncogene family
- MAP2K6: MAP2K6; mitogen-activated protein kinase kinase 6 [EC:2.7.1.-
- PAK3: PAK3; p21 (CDKN1A)-activated kinase 3 [EC:2.7.1.-]
- AKT2 (LOC101750560): AKT2; v-akt murine thymoma viral oncogene homolog 2 [EC:2.7.1.-]
- CAPN1 (CAPN11): CAPN1; calpain 1 (mu/I) large subunit [EC:3.4.22.17]
- RAC1: RAC1; ras-related C3 botulinum toxin substrate 1 (rho family small GTP binding protein Rac1)
- ROCK2: ROCK2; Rho-associated coiled-coil containing protein kinase
- GIT2: GIT2; G protein-coupled receptor kinase-interactor 2
- VASP: VASP; vasodilator-stimulated phosphoprotein
- PAK1: PAK1; p21/Cdc42/Rac1-activated kinase 1 (STE20 homolog yeast) [EC:2.7.1.-]
- AKT1: AKT1; v-akt murine thymoma viral oncogene homolog 1 [EC:2.7.1.-]
- GRB2: GRB2; growth factor receptor-bound protein 2
- ARHGEF7: ARHGEF7; Rho guanine nucleotide exchange factor (GEF) 7
- MYLK2: MYLK2; myosin light chain kinase 2 skeletal muscle [EC:2.7.1.117
- PAK4: PAK4; p21(CDKN1A)-activated kinase 4 [EC:2.7.1.-]
- MAPK4: MAPK4; mitogen-activated protein kinase 4 [EC:2.7.1.-]
- MAPK12: MAPK12; mitogen-activated protein kinase 12 [EC:2.7.1.-]
- RAC3: RAC3; ras-related C3 botulinum toxin substrate 3 (rho family small GTP binding protein Rac3)
- TLN1: TLN1; talin 1
- SHC3: SHC3; neuronal Sh
References:
- Sepulveda JL et al. (2005) Assembly and signaling of adhesion complexes. Curr Top Dev Biol. PMID 16125000